TLR3 targeting by ARNAX for cancer immunotherapy.The chemical structure of ARNAX is shown to the upper left
Tumor vaccines with dsRNA adjuvant ARNAX induces antigen-specific tumor shrinkage without cytokinemia. Tsukasa Seya, et al. Oncoimmunology. 2016 Feb;5(2):e1043506. PMC4801468, F1

TLR3 targeting by ARNAX for cancer immunotherapy.The chemical structure of ARNAX is shown to the upper left. MV: measeles virus. RNA essentially plays functions for life support in the nucleus and cytoplasm (left), but ARNAX does not affect these fundamental RNA functions. On the other hand, ARNAX taken up into cells induces signal response capable of activating IRF3 in myeloid cells (right). Although type I IFN and inflammatory cytokines are produced via the TICAM-1 pathway in this context, the serum cytokine levels are not significantly increased by ARNAX, unlike polyI:C. ARNAX reserves the ability to mature DC followed by immune cells activation, resulting in tumor repression (right). Molecular mechanism for capturing RNA in the membrane and transferring it to endosomes is not clear yet. MDA5 and RIG-I are cytoplasmic RNA sensors which cause robust cytokine production. TICAM-1 and MAVS are adapter molecules.
